Target: SPRR3
Organism: Homo sapiens
Identifier: Q9UBC9
Protein name: Small proline-rich protein 3

Regulation collected from pathway and interaction resources:
ELF3 (ETS-related transcription factor Elf-3) induces transcription of SPRR3 [TRRUST, DoRothEA confidence D; PMID 9889002]
FOS (Protein c-Fos) induces transcription of SPRR3 [PAZAR, RegNetwork, TRED, TRRUST, DoRothEA confidence A; PMID 9889002]
JUN (Transcription factor Jun) induces transcription of SPRR3 [RegNetwork, TRED, TRRUST, DoRothEA confidence A; PMID 9889002]

Intercellular roles and location: ecm, intracellular